Organism: Escherichia coli (strain K12)

Member: Phosphogluconate dehydratase, gene edd (b1851), UniProt P0ADF6, EC 4.2.1.12
  6-phospho-D-gluconate = 2-dehydro-3-deoxy-6-phospho-D-gluconate + H2O [RHEA:17277] PMID:17102132, PMID:1846355
  Cofactors: [4Fe-4S] cluster
  Regulation: Sensitive to oxidants such as superoxide or hydrogen peroxide.
  Function: Catalyzes the dehydration of 6-phospho-D-gluconate to 2-dehydro-3-deoxy-6-phospho-D-gluconate.
  Evidence for the pathway: experimental (PMID:5337844)

Pathway: Entner-Doudoroff pathway (carbohydrate metabolism) in Escherichia coli (strain K12).
